A compound

Properties
* Formula: C11H22N4O2R2

Reactions
* this compound + Reduced acceptor + Oxygen <=> Protein N6-[(R)-4-amino-2-hydroxybutyl]-L-lysine + Acceptor + H2O (R04437, EC 1.14.99.29)
* [eIF5A-precursor]-lysine + Spermidine <=> this compound + 1,3-Diaminopropane (R05329, EC 2.5.1.46)
* N-(4-Aminobutylidene)-[eIF5A-precursor]-lysine + NADH + H+ <=> this compound + NAD+ (R07478, EC 2.5.1.46)

Name of this compound: [eIF5A-precursor]-deoxyhypusine
KEGG compound C07282
Also called: Protein N6-(4-Aminobutyl)-L-lysine

Comment
* Generic compound in reaction hierarchy

Cross-references
* PubChem: 9491
